Organism: Thermococcus sibiricus (strain DSM 12597 / MM 739)

Sub-pathway: AMP from IMP
Step 1 of 2: Adenylosuccinate synthetase, gene purA (TSIB_0650), UniProt C6A270, EC 6.3.4.4
  IMP + L-aspartate + GTP = N(6)-(1,2-dicarboxyethyl)-AMP + GDP + phosphate + 2 H(+) [RHEA:15753]
  Cofactors: Mg(2+)
  Location: Cytoplasm
  Function: Plays an important role in the de novo pathway of purine nucleotide biosynthesis. Catalyzes the first committed step in the biosynthesis of AMP from IMP.
  Evidence for the pathway: by sequence model

Pathway: AMP biosynthesis via de novo pathway (purine metabolism) in Thermococcus sibiricus (strain DSM 12597 / MM 739).
